NikR regulon
Thermoanaerobacter tengcongensis MB4, RegPrecise 3

Biological process: Nickel homeostasis
Effector: Nickel ion, (Ni2+)
Regulator family: NikR
Regulator locus tag: TTE0250
Regulog: NikR - Thermoanaerobacterales
Regulator type: Transcription factor
Regulation mode: repressor
Size: 5 genes in 1 operons
Method: comparative genomics reconstruction; positions are relative to the first gene's start codon

Regulated operons:
- nikR-nikM-nikN-nikQ-nikO. Site: AGTGCTAT-(14)-ATAGCACA at -1 (score 8.6). Genes: nikR (TTE0250): Nickel responsive regulator NikR, CopG family; nikM (TTE0249): Substrate-specific component NikM of nickel ECF transporter; nikN (TTE0248): Additional substrate-specific component NikN of nickel ECF transporter; nikQ (TTE0247): Transmembrane component NikQ of energizing module of nickel ECF transporter; nikO (TTE0246): ATPase component NikO of energizing module of nickel ECF transporter.
